Data on one enzyme class from the literature (BRENDA)
Reaction: S-adenosyl-L-methionine + cephaeline = S-adenosyl-L-homocysteine + emetine

Natural substrates and products:
- the enzyme is also active on 7'-O-demethylcephaeline forming cephaeline, overview; Carapichea ipecacuanha [Cheong 2011]
- S-adenosyl-L-methionine + 1alpha-(S)-N-deacetylisoipecoside -> S-adenosyl-L-homocysteine + 6-O-methyl-N-deacetylisoipecoside (the iminium cation, one of the spontaneous reaction products of 6-O-methyl-N-deacetylisoipecoside aglycon, might be an intermediate of emetine biosynthesis); Carapichea ipecacuanha [Nomura 2010b]
- S-adenosyl-L-methionine + cephaeline -> S-adenosyl-L-homocysteine + emetine; Carapichea ipecacuanha [Cheong 2011, Nomura 2010b]
- S-adenosyl-L-methionine + cephaeline -> S-adenosyl-L-homocysteine + emetine (the enzyme is involved in emetine biosynthesis. It does not catalyze the 7'-O-methylation of 7'-O-demethylcephaeline, the preceding step in the biosynthesis of emetine); Carapichea ipecacuanha [Nomura 2010a]

Substrates and products:
- IpeOMT1 does not catalyze the 7'-O-methylation of 7'-O-demethylcephaeline. IpeOMT1 shows broad substrate specificity towards the intermediates in emetine biosynthesis. IpeOMT1 dominantly catalyzes 6-O-methylation of the 6,7-dihydroxy- and 6-hydroxy-7-methoxyisoquinolines. The regional substrate specificity at the last step of emetine biosynthesis is restricted to 6'-O-methylation; Carapichea ipecacuanha [Nomura 2010a]
- substrate specificity of CiOMT2, overview; Carapichea ipecacuanha [Cheong 2011]
- S-adenosyl-L-methionine + (R)-norprotosinomenine -> S-adenosyl-L-homocysteine + ?; Carapichea ipecacuanha [Nomura 2010a]
- S-adenosyl-L-methionine + (R,S)-isococlaurine -> S-adenosyl-L-homocysteine + ?; Carapichea ipecacuanha [Nomura 2010a]
- S-adenosyl-L-methionine + (R,S)-isoorientaline -> S-adenosyl-L-homocysteine + ?; Carapichea ipecacuanha [Nomura 2010a]
- S-adenosyl-L-methionine + (R,S)-norcoclaurine -> S-adenosyl-L-homocysteine + ?; Carapichea ipecacuanha [Nomura 2010a]
- S-adenosyl-L-methionine + (R,S)-protosinomenine -> S-adenosyl-L-homocysteine + ?; Carapichea ipecacuanha [Nomura 2010a]
- S-adenosyl-L-methionine + (S)-4'-O-methyllaudanosoline -> S-adenosyl-L-homocysteine + ?; Carapichea ipecacuanha [Nomura 2010a]
- S-adenosyl-L-methionine + (S)-norprotosinomenine -> S-adenosyl-L-homocysteine + ?; Carapichea ipecacuanha [Nomura 2010a]
- S-adenosyl-L-methionine + 1alpha-(S)-N-deacetylisoipecoside -> S-adenosyl-L-homocysteine + 6-O-methyl-N-deacetylisoipecoside; Carapichea ipecacuanha [Nomura 2010b]
- S-adenosyl-L-methionine + 7-O-methyl-N-deacetylisoipecoside -> S-adenosyl-L-homocysteine + 6,7-O,O-dimethyl-N-deacetylisoipecoside; Carapichea ipecacuanha [Nomura 2010a]
- S-adenosyl-L-methionine + cephaeline -> S-adenosyl-L-homocysteine + emetine (6'-O-methylation); Carapichea ipecacuanha [Nomura 2010a]
- S-adenosyl-L-methionine + N-deacetylisoipecoside -> S-adenosyl-L-homocysteine + 6-O-methyl-N-deacetylipecoside; Carapichea ipecacuanha [Nomura 2010a]

Cofactors:
- S-adenosyl-L-methionine; Carapichea ipecacuanha [Cheong 2011, Nomura 2010b]

Metals and ions:
- no effect by EDTA, Ca2+, and Mg2+; Carapichea ipecacuanha [Cheong 2011]

Inhibitors (-):
- poor inhibition by iodoacetamide; Carapichea ipecacuanha [Cheong 2011]
- Co2+ (53% inhibition at 5 mM); Carapichea ipecacuanha [Cheong 2011]
- Mn2+ (31% inhibition at 5 mM); Carapichea ipecacuanha [Cheong 2011]
- Ni2+ (83% inhibition at 5 mM); Carapichea ipecacuanha [Cheong 2011]
- Zn2+ (90% inhibition at 5 mM); Carapichea ipecacuanha [Cheong 2011]

KM:
- 0.042 mM for S-adenosyl-L-homocysteine (pH 7.5, 30°C, cosubstrate: N-deacetylisoipecoside); Carapichea ipecacuanha [Nomura 2010a]
- 0.068 mM for cephaeline (pH 6.8, 30°C, recombinant CiOMT1); Carapichea ipecacuanha [Cheong 2011]
- 0.08 mM for cephaeline (pH 7.5, 30°C); Carapichea ipecacuanha [Nomura 2010a]
- 0.097 mM for S-adenosyl-L-methionine (pH 6.8, 30°C, recombinant CiOMT1); Carapichea ipecacuanha [Cheong 2011]
- 0.105 mM for 7-O-methyl-N-deacetylisoipecoside (pH 7.5, 30°C); Carapichea ipecacuanha [Nomura 2010a]
- 0.107 mM for N-deacetylisoipecoside (pH 7.5, 30°C); Carapichea ipecacuanha [Nomura 2010a]

kcat:
- 0.00028 s-1 for cephaeline (pH 7.5, 30°C); Carapichea ipecacuanha [Nomura 2010a]
- 0.0071 s-1 for S-adenosyl-L-homocysteine (pH 7.5, 30°C, cosubstrate: N-deacetylisoipecoside); Carapichea ipecacuanha [Nomura 2010a]
- 0.0113 s-1 for N-deacetylisoipecoside (pH 7.5, 30°C); Carapichea ipecacuanha [Nomura 2010a]
- 0.0204 s-1 for 7-O-methyl-N-deacetylisoipecoside (pH 7.5, 30°C); Carapichea ipecacuanha [Nomura 2010a]

kcat/KM:
- 0.0035 mM-1 s-1 for cephaeline (pH 7.5, 30°C); Carapichea ipecacuanha [Nomura 2010a]
- 0.106 mM-1 s-1 for N-deacetylisoipecoside (pH 7.5, 30°C); Carapichea ipecacuanha [Nomura 2010a]
- 0.169 mM-1 s-1 for S-adenosyl-L-homocysteine (pH 7.5, 30°C, cosubstrate: N-deacetylisoipecoside); Carapichea ipecacuanha [Nomura 2010a]
- 0.194 mM-1 s-1 for 7-O-methyl-N-deacetylisoipecoside (pH 7.5, 30°C); Carapichea ipecacuanha [Nomura 2010a]

Function:
- metabolism (CiOMT2 catalyzes the penultimate step, 7-O'-methylation, in emetine biosynthesis, the recombinant CiOMT2 also the last step, synthesis of emetine by 6'-O-methylation, pathway overview); Carapichea ipecacuanha [Cheong 2011]
- metabolism (OMT1 catalyzes a step in the biosynthesis of Ipecac alkaloids, pathways overview); Carapichea ipecacuanha [Nomura 2010b]

Localisation:
- cytosol; Carapichea ipecacuanha [Nomura 2010a, Nomura 2010b]

Source tissue:
- root; Carapichea ipecacuanha [Cheong 2011, Nomura 2010a, Nomura 2010b]

Subunits:
- x * 38700, calculated from sequence; Carapichea ipecacuanha [Nomura 2010a]

Molecular weight:
- 38700 Da (x * 38700, calculated from sequence); Carapichea ipecacuanha [Nomura 2010a]

pH optimum:
- 6.8 (assay at); Carapichea ipecacuanha [Cheong 2011]
- 7.5 (assay at); Carapichea ipecacuanha [Nomura 2010a]
- 8 (6-methylation of N-deacetylisoipecoside); Carapichea ipecacuanha [Nomura 2010a]

Temperature optimum:
- 30 °C (assay at); Carapichea ipecacuanha [Cheong 2011, Nomura 2010a]
- 40 °C; Carapichea ipecacuanha [Nomura 2010a]

Cloning:
- expression in Escherichia coli; Carapichea ipecacuanha [Nomura 2010a]
- OMT2, DNA and amino acid sequence determination and analysis, phylogenetic tree, expression in Escherichia coli strain BL21(DE3); Carapichea ipecacuanha [Cheong 2011]

Purification:
- N-terminal His-tagged IpeOMT1 enzyme; Carapichea ipecacuanha [Nomura 2010a]

Enzyme: EC 2.1.1.B84: cephaline 6'-O-methyltransferase.
Class: Transferases > Transferring one-carbon groups > Methyltransferases
Synonyms: CiOMT1, IpeOMT1
MetaCyc pathways: emetine biosynthesis
Protein:
- Carapichea ipecacuanha [Nomura 2010b]
- OMT (E7FL15); Carapichea ipecacuanha [Cheong 2011]
- OMT1 (D3KY98) (i.e. Psychotria ipecacuanha); Carapichea ipecacuanha [Nomura 2010a]
Names used:
- CiOMT1; Carapichea ipecacuanha [Cheong 2011]
- IpeOMT1; Carapichea ipecacuanha [Nomura 2010a, Nomura 2010b]

References:
[Cheong 2011] Cheong, B.E.; Takemura, T.; Yoshimatsu, K.; Sato, F. Molecular cloning of an O-methyltransferase from adventitious roots of Carapichea ipecacuanha (2011), Biosci. Biotechnol. Biochem., 75, 107-113.
[Nomura 2010a] Nomura, T.; Kutchan, T.M. Three new O-methyltransferases are sufficient for all O-methylation reactions of ipecac alkaloid biosynthesis in root culture of Psychotria ipecacuanha (2010), J. Biol. Chem., 285, 7722-7738.
[Nomura 2010b] Nomura, T.; Kutchan, T.M. Is a metabolic enzyme complex involved in the efficient and accurate control of Ipecac alkaloid biosynthesis in Psychotria ipecacuanha? (2010), Plant Signal. Behav., 5, 875-877.